Curated chemical-gene interactions, Comparative Toxicogenomics Database
Organism: Electrophorus electricus

The compound results in decreased activity of protein:
- ACHE (PMID 1909249)

Compound: Methomyl (MeSH D008724)
